FZD10 (Homo sapiens): relations recorded in Comparative Toxicogenomics Database
This database curates links between chemicals and genes. Its gene-to-gene pairs are inferred by rule, often only because both genes are linked to the same chemical, so the cited papers may not show a direct effect.

FZD10 has its expression controlled by BDNF [PMID 33713149]; GDNF [PMID 33713149]; NOG [PMID 27188386]; TGFB1 [PMID 30165855]; TGFB3 [PMID 33713149].
FZD10 is affected by 17beta-estradiol [PMID 20660070, 30165855]; 3',5'-cyclic AMP [PMID 33713149]; 4,4'-sulfonyldiphenol [PMID 31601247]; 8-Br-cAMP [PMID 22079614]; Copper [PMID 30911355]; L-ascorbic acid [PMID 33713149]; Lactic Acid [PMID 30851411]; aflatoxin B1 [PMID 27153756]; all-trans-retinoic acid [PMID 21934132]; arsenite(3-) [PMID 23974009]; benzo[a]pyrene [PMID 22316170, 27901495]; bisphenol A [PMID 31601247]; chelator [PMID 30911355]; cyclosporin A [PMID 33631201]; deguelin [PMID 19861542]; dorsomorphin [PMID 27188386]; entinostat [PMID 26272509]; ethanol [PMID 28986285]; mercury dibromide [PMID 26272509]; methylmercury chloride [PMID 28001369]; mifepristone [PMID 17584828]; p-chloromercuribenzoic acid [PMID 26272509]; panobinostat [PMID 26272509, 27188386]; pesticide [PMID 28396702]; phenylmercury acetate [PMID 26272509, 27188386].
FZD10 is affected by progesterone [PMID 20660070]; silicon dioxide [PMID 25351596]; succimer [PMID 26378955]; torcetrapib [PMID 23228038]; trichostatin A [PMID 24935251, 26272509]; valproic acid [PMID 23179753, 24383497, 24935251, 25979313, 26272509, 27188386 and 1 more].